Sphingolipid metabolism
Organism: Bos taurus. WikiPathways WP3232.
This pathway was inferred from Homo sapiens pathway WP1422 with a 66.0% conversion rate.
Classified as: sphingolipid metabolic pathway

The sphingolipid metabolites and genes (with the gene abbreviations shown in boxes, or enzyme names where gene names are ambiguous) are given for the condensation of serine and palmitoyl-CoA to form 3-ketosphinganine (3-ketoSa) by serine palmitoyltransferase, which is reduced to sphinganine (Sa), acylated to dihydroceramides, DHCer, by (DH)Cer synthases, and incorporated into more complex DH-sphingolipids (the 1-phosphate, DHCerP, sphingomyelins, DHSM, glucosylceramides, DHGlcCer, galactosylceramides, DHGalCer, lactosylceramides, DHLacCer, and sulfatides, or desaturated to Cer followed by headgroup addition. Also included are a number of the catabolic genes, e.g., sphingomyelinases, SMases, ceramidases, ASAH, sphingosine kinases, for the formation of sphinganine 1-phosphate (Sa1P) and sphingosine 1-phosphate (So1P), and phosphatases for the reverse reaction and the lyase that cleaves sphingoid base 1-phosphates to ethanolamine phosphate (EP), hexadecanal (C16:0al) and hexadecenal (C16:1al).

Interactions:
- Serine -> 3-ketosphinganine (also taking part, side not shown in the drawing: Palmityl-CoA; with (SPTLC2, SPTLC3, SPTLC1))
- 3-ketosphinganine -> Sphinganine (with KDSR)
- Sphinganine -> Sa 1-phosphate (with (SPHK2, SPHK1))
- Sphinganine -> Dihydroceramide
- Sa 1-phosphate -> C16:0-al
- Sa 1-phosphate -> Ethanolamine phosphate (with SaP lyase1)
- Sa 1-phosphate -> Sphinganine (with (SGPP2, PPAP2A (PLPP1)))
- Dihydroceramide -> Sphinganine (with (ASAH2, ASAH1, ASAH3))
- Dihydroceramide -> Ceramides (with DES1, DES2)
- Dihydroceramide -> DHCer1P (with CERK)
- Dihydroceramide -> DHGalCer (with GalCer Synthase)
- Dihydroceramide -> DHGlcCer (with CERT, GlcCer Synthase)
- Dihydroceramide -> DHSM (with (SGMS1, SGMS2), CERT)
- Ceramides -> Sphingosine (with (ASAH3, ASAH1, ASAH2))
- Ceramides -> Cer1P (with CERK)
- Ceramides -> GalCer (with GalCer Synthase, CERT)
- Ceramides -> GlcCer (with GlcCer Synthase)
- Ceramides -> Sphingomyelin (with CERT, (SGMS2, SGMS1))
- Sphingosine -> Sphingosine 1-phosphate (with (SPHK2, SPHK1))
- Sphingosine -> Ceramides
- Sphingosine 1-phosphate -> C16:1-al
- Sphingosine 1-phosphate -> Ethanolamine phosphate (with SoP lyase1)
- Sphingosine 1-phosphate -> Sphingosine (with (PPAP2A (PLPP1), SGPP2))
- GalCer -> Sulfatide (with GAL3ST1 (LOC101906447))
- GlcCer -> Lactosylceramide (with B4GALT6)
- Sphingomyelin -> Ceramides (with (SMase2, SMase1))
- DHGalCer -> DHST (with GAL3ST1 (LOC101906447))
- DHGlcCer -> DHLacCer (with B4GALT6)
- DHSM -> Dihydroceramide (with (SMase2, SMase1))

Also drawn, without a connecting line: (DH)Cer synthases (SERINC1, CERS6, LASS5 (CERS5), CERS4, LASS3 (CERS3), CERS2)

Genes and proteins (21): SERINC1, ASAH2, CERS6, SGPP2, CERS5, SGMS1, CERS4, SPTLC2, LOC101906447, KDSR, SPTLC3, B4GALT6, ASAH1, CERK, SPHK2, CERS3, PLPP1, CERS2, SPHK1, SGMS2, SPTLC1

Metabolites: Palmityl-CoA, C16:1-al, DHST, Sphinganine, Sphingosine, Dihydroceramide, Ceramides, DHCer1P, DHLacCer, Ethanolamine phosphate, DHSM, DHGlcCer, Sa 1-phosphate, 3-ketosphinganine, Serine, C16:0-al, DHGalCer, Sphingosine 1-phosphate, Cer1P, GalCer, Sphingomyelin, GlcCer, Lactosylceramide, Sulfatide

References:
- Merrill AH Jr et al. (2009) Sphingolipidomics: a valuable tool for understanding the roles of sphingolipids in biology and disease. J Lipid Res. PMID 19029065
- Merrill AH Jr et al. (2007) (Glyco)sphingolipidology: an amazing challenge and opportunity for systems biology. Trends Biochem Sci. PMID 17928229